# NrdR - Rhodobacterales

Organism: Rhodobacterales
Source: RegPrecise 3
Regulator type: Transcription factor
Regulation mode: repressor
Genomes: Silicibacter TM1040 (1 genes); Sulfitobacter sp. EE-36 (1 genes); Roseovarius nubinhibens ISM (1 genes); Oceanicaulis alexandrii HTCC2633 (2 genes); Hyphomonas neptunium ATCC 15444 (2 genes); Silicibacter pomeroyi DSS-3 (1 genes); Oceanicola batsensis HTCC2597 (1 genes); Rhodobacter sphaeroides 2.4.1 (1 genes); Jannaschia sp. CCS1 (1 genes); Loktanella vestfoldensis SKA53 (1 genes); Oceanicola granulosus HTCC2516 (1 genes); Roseobacter sp. MED193 (1 genes); Roseovarius sp. 217 (1 genes); Rhodobacterales bacterium HTCC2654 (1 genes); Paracoccus denitrificans PD1222 (1 genes)
Most common sites: CCACAACATATAGTGG, CCACAAGATCTAGTTG, CCACTACATCTGGTGA, CTACAATATATAGTGT, GCACTATATGTTGCGG, GCACAATATCTTGTGT

Regulated gene orthologs, most conserved first:
- nrdJ (Ribonucleotide reductase of class II (coenzyme B12-dependent) (EC 1.17.4.1)): 13 of 15 genomes (TM1040_1151, EE36_16117, ISM_14850, SPO2136, OB2597_03639, RSP_2495, Jann_2472, SKA53_03076, OG2516_03765, MED193_03787, ROS217_22582, RB2654_04361, Pden_1384)
- nrdA (Ribonucleotide reductase of class Ia (aerobic), alpha subunit (EC 1.17.4.1)): 2 of 15 genomes (OA2633_06729, HNE_0869)
- nrdB (Ribonucleotide reductase of class Ia (aerobic), beta subunit (EC 1.17.4.1)): 2 of 15 genomes (OA2633_06714, HNE_0373)

Biological process: Deoxyribonucleotide biosynthesis
Effector: Deoxyribonucleotides
Regulator family: NrdR
